Podocyte development enabled by osr1, wnt2ba and hand2 Drer
Organism: Danio rerio
Type: Gene Ontology causal activity model
Gene products: hand2, osr1, wnt2ba

Activities:
1. activity of osr1 [PMID 36359386]
   is causally upstream of or within podocyte development [PMID 36359386]

2. activity of wnt2ba [PMID 36359386]
   is causally upstream of or within podocyte development [PMID 36359386]

3. activity of hand2 [PMID 36359386]
   is causally upstream of or within podocyte development [PMID 36359386]
Other statements:
- hand2
- molecular_function
- osr1
- podocyte development